# GNAS
Organism: Homo sapiens

Complexes listed under this subunit:
GNAS x4 [PDB; PDB:7e5e]
ADCY9, GNAS [PDB; PDB:9u3p]
ADORA2A x2, GNAS x2 [PDB; PDB:5g53]
GNAS-L-GNB2-GNG3 complex: GNB2, GNAS, GNG3 [CORUM; PMID 25733868]
GNAS-L-GNB1-GNG3 complex: GNB3, GNAS, GNG3 [CORUM; PMID 25733868]
GNAS-L-GNB4-GNG3 complex: GNAS, GNG3, GNB4 [CORUM; PMID 25733868]
GNAS-L-GNB5-GNG3 complex: GNB5, GNAS, GNG3 [CORUM; PMID 25733868]
GNAS-L-GNB2-GNG4 complex: GNG4, GNB2, GNAS [CORUM; PMID 25733868]
GNAS-L-GNB3-GNG4 complex: GNB3, GNG4, GNAS [CORUM; PMID 25733868]
GNAS-L-GNB4-GNG4 complex: GNG4, GNAS, GNB4 [CORUM; PMID 25733868]
GNAS-L-GNB5-GNG4 complex: GNB5, GNG4, GNAS [CORUM; PMID 25733868]
GNAS-L-GNB2-GNG5 complex: GNB2, GNAS, GNG5 [CORUM; PMID 25733868]
GNAS-L-GNB3-GNG5 complex: GNB3, GNAS, GNG5 [CORUM; PMID 25733868]
GNAS-L-GNB4-GNG5 complex: GNAS, GNG5, GNB4 [CORUM; PMID 25733868]
GNAS-L-GNB5-GNG5 complex: GNB5, GNAS, GNG5 [CORUM; PMID 25733868]
GNAS-L-GNB2-GNG7 complex: GNG7, GNB2, GNAS [CORUM; PMID 25733868]
GNAS-L-GNB3-GNG7 complex: GNG7, GNB3, GNAS [CORUM; PMID 25733868]
GNAS-L-GNB4-GNG7 complex: GNG7, GNAS, GNB4 [CORUM; PMID 25733868]
GNAS-L-GNB5-GNG7 complex: GNB5, GNG7, GNAS [CORUM; PMID 25733868]
GNAS-L-GNB2-GNG8 complex: GNB2, GNAS, GNG8 [CORUM; PMID 25733868]
GNAS-L-GNB3-GNG8 complex: GNB3, GNAS, GNG8 [CORUM; PMID 25733868]
GNAS-L-GNB4-GNG8 complex: GNAS, GNB4, GNG8 [CORUM; PMID 25733868]
GNAS-L-GNB5-GNG8 complex: GNB5, GNAS, GNG8 [CORUM; PMID 25733868]
GNAS-L-GNB2-GNG1 complex: GNB2, GNAS, GNGT1 [CORUM; PMID 25733868]
GNAS-L-GNB3-GNG1 complex: GNB3, GNAS, GNGT1 [CORUM; PMID 25733868]
GNAS-L-GNB4-GNG1 complex: GNAS, GNGT1, GNB4 [CORUM; PMID 25733868]
GNAS-L-GNB1-GNG1 complex: GNB5, GNAS, GNGT1 [CORUM; PMID 25733868]
GNAS-L-GNB2-GNG10 complex: GNG10, GNB2, GNAS [CORUM; PMID 25733868]
GNAS-L-GNB3-GNG10 complex: GNB3, GNG10, GNAS [CORUM; PMID 25733868]
GNAS-L-GNB4-GNG10 complex: GNG10, GNAS, GNB4 [CORUM; PMID 25733868]
GNAS-L-GNB5-GNG10 complex: GNB5, GNG10, GNAS [CORUM; PMID 25733868]
GNAS-L-GNB2-GNG11 complex: GNG11, GNB2, GNAS [CORUM; PMID 25733868]
GNAS-L-GNB3-GNG11 complex: GNB3, GNG11, GNAS [CORUM; PMID 25733868]
GNAS-L-GNB4-GNG11 complex: GNG11, GNAS, GNB4 [CORUM; PMID 25733868]
GNAS-L-GNB5-GNG11 complex: GNB5, GNG11, GNAS [CORUM; PMID 25733868]
GNAS-L-GNB2-GNG12 complex: GNB2, GNAS, GNG12 [CORUM; PMID 25733868]
GNAS-L-GNB3-GNG12 complex: GNB3, GNAS, GNG12 [CORUM; PMID 25733868]
GNAS-L-GNB4-GNG12 complex: GNAS, GNB4, GNG12 [CORUM; PMID 25733868]
GNAS-L-GNB5-GNG12 complex: GNB5, GNAS, GNG12 [CORUM; PMID 25733868]
GNAS-L-GNB2-GNG13 complex: GNB2, GNAS, GNG13 [CORUM; PMID 25733868]
GNAS-L-GNB3-GNG13 complex: GNB3, GNAS, GNG13 [CORUM; PMID 25733868]
GNAS-L-GNB4-GNG13 complex: GNAS, GNB4, GNG13 [CORUM; PMID 25733868]
GNAS-L-GNB5-GNG13 complex: GNB5, GNAS, GNG13 [CORUM; PMID 25733868]
Caveolar macromolecular signaling complex: GNAS, ADRB2, PRKAR1A, PRKAR2A, PPP2R1A, PPP2R1B, PRKAR1B, PRKAR2B, ADCY8, CAV3, CACNA1D, CACNA1S, CACNA1C [Compleat; PMID 16648270]
Caveolar macromolecular signaling complex, using anti-Cav-3: GNAS, GNAI2, ADRB2, GNAI3, GNAO1, PRKAR1A, PRKAR2A, PPP2R1A, PPP2R1B, PRKAR1B, PRKAR2B, ADCY8, CAV3, GNAI1, CACNA1D, CACNA1S, CACNA1C [Compleat; PMID 16648270]